probable 3-hydroxyisobutyrate dehydrogenase (PA3312)

Organism: Pseudomonas aeruginosa PAO1
Location: Cytoplasmic
General function: pentose-phosphate shunt, oxidation-reduction process
Specific function: coenzyme binding, phosphogluconate dehydrogenase (decarboxylating) activity, oxidoreductase activity, acting on the CH-OH group of donors, NAD or NADP as acceptor, NAD binding, oxidoreductase activity

Gene Ontology:
Function: coenzyme binding; phosphogluconate dehydrogenase (decarboxylating) activity; oxidoreductase activity, acting on the CH-OH group of donors, NAD or NADP as acceptor; NAD binding; oxidoreductase activity
Process: pentose-phosphate shunt; oxidation-reduction process